curcuminoid biosynthesis

Organisms with evidence: Curcuma longa
Source: MetaCyc

Reaction steps:
1. S-adenosyl-L-methionine + (E)-caffeoyl-CoA => H+ + feruloyl-CoA + S-adenosyl-L-homocysteine (EC 2.1.1.104; CAFFEOYL-COA-O-METHYLTRANSFERASE-RXN)
   enzyme: caffeoyl-CoA O-methyltransferase [Arabidopsis thaliana], encoded by CCOAOMT1 (At4g34050), TSM1 (At1g67990)
   enzyme: caffeoyl-CoA-O-methyltransferase [Capsicum chinense], encoded by CCoAOMT (O81646)
   enzyme: caffeoyl-CoA O-methyltransferase [Arabidopsis thaliana], encoded by CCoAOMT7 (At4g26220); cofactors: Mg2+
   enzyme: caffeoyl-CoA 3-O-methyltransferase [Mesembryanthemum crystallinum], encoded by PFOMT (Q6YI95); activated by Zn2+, Ca2+, Mg2+, Co2+; inhibited by Cu2+
   enzyme: caffeoyl-CoA O-methyltransferase [Oryza sativa], encoded by ROMT-15 (Os08g0498100); cofactors: Mg2+
   enzyme: caffeoyl-CoA 3-O methyltransferase [Coffea canephora], encoded by CCoAOMT1 (A4ZKM6)
2. H+ + feruloyl-CoA + malonyl-CoA => feruloylacetyl-CoA + coenzyme A + CO2 (EC 2.3.1.218; RXN-11221)
   enzyme: feruloyl-diketide-CoA synthase [Curcuma longa], encoded by DCS (C0SVZ5)
3. feruloylacetyl-CoA + H2O => feruloyl diketide + coenzyme A + H+ (RXN-21154)
   enzyme: curcumin synthase [Curcuma longa], encoded by CURS3 (C6L7V9), CURS1 (C0SVZ6), CURS2 (C6L7V8)
4. 4-coumarate + coenzyme A + ATP => (E)-4-coumaroyl-CoA + AMP + diphosphate (EC 6.2.1.12; 4-COUMARATE--COA-LIGASE-RXN)
   enzyme: 4-coumarate coenzyme A ligase [Arabidopsis thaliana], encoded by 4CL2 (At3g21240), 4CL1 (At1g51680), 4CL3 (At1g65060), 4CL5
   enzyme: 4-coumarate:CoA ligase [Petunia x hybrida], encoded by CNL (I3PB36); located in peroxisome
   enzyme: 4-coumarate-CoA ligase [Rhodopseudomonas palustris], encoded by couB (Q6N8W6); cofactors: Mg2+
   enzyme: 4-coumarate:CoA ligase [Hypericum calycinum], encoded by CNL (J9ZU73); activated by Mg2+, K+; located in peroxisome
   enzyme: 4-coumarate coenzyme A ligase [Lithospermum erythrorhizon], encoded by LE4CL-1 (Q42879); activated by Mg2+ (allosteric); located in cytosol
   enzyme: 4-coumaroyl-CoA synthetase [Sphingomonas sp. SYK6], encoded by ferA (Q8RR27)
   enzyme: 4-coumarate coenzyme A ligase, gene not recorded
   enzyme: 4-coumarate--CoA ligase [Petroselinum crispum], encoded by 4CL2 (P14913); cofactors: Mg2+
   enzyme: 4-coumarate coenzyme A ligase, gene not recorded; cofactors: Mg2+
5. H+ + (E)-4-coumaroyl-CoA + malonyl-CoA => 4-coumaroylacetyl-CoA + coenzyme A + CO2 (EC 2.3.1.218; RXN-11220)
   enzyme: p-coumaroyl-diketide-CoA synthase [Wachendorfia thyrsiflora], encoded by PKS1 (Q3ZMG6)
   enzyme: p-coumaroyl-diketide-CoA synthase [Curcuma longa], encoded by DCS (C0SVZ5)
6. 4-coumaroylacetyl-CoA + H2O => 4-coumaroyl-diketide + coenzyme A + H+ (RXN-11254)
   enzyme: curcumin synthase [Curcuma longa], encoded by CURS3 (C6L7V9), CURS1 (C0SVZ6), CURS2 (C6L7V8)
7. feruloyl diketide + feruloyl-CoA + H+ => curcumin + coenzyme A + CO2 (RXN-21155)
   enzyme: curcumin synthase [Curcuma longa], encoded by CURS3 (C6L7V9), CURS1 (C0SVZ6), CURS2 (C6L7V8)
   follows step 1
8. feruloyl diketide + (E)-4-coumaroyl-CoA + H+ => demethoxycurcumin + coenzyme A + CO2 (RXN-21156)
   enzyme: curcumin synthase [Curcuma longa], encoded by CURS3 (C6L7V9)
   follows step 4
9. 4-coumaroyl-diketide + (E)-4-coumaroyl-CoA + H+ => bisdemethoxycurcumin + coenzyme A + CO2 (RXN-21157)
   enzyme: curcumin synthase [Curcuma longa], encoded by CURS3 (C6L7V9)
   follows step 4
10. 4-coumaroyl-diketide + feruloyl-CoA + H+ => demethoxycurcumin + coenzyme A + CO2 (RXN-21158)
   enzyme: curcumin synthase [Curcuma longa], encoded by CURS3 (C6L7V9), CURS1 (C0SVZ6), CURS2 (C6L7V8)
   follows step 1

Genes (20): CCOAOMT1, TSM1, CCoAOMT, CCoAOMT7, PFOMT, ROMT-15, CCoAOMT1, DCS, CURS3, CURS1, CURS2, 4CL2, CNL, couB, 4CL1, LE4CL-1, ferA, 4CL3, 4CL5, PKS1

Identifier: PWY-6432
Pathway class: Polyketide Biosynthesis
Linked pathways: L-phenylalanine -> L-phenylalanine biosynthesis II
Expected taxonomic range: Curcuma
Expected taxonomic range: Curcuma
References: PMID 16496097, 11129580, 19622354, 19258320, 18603793, 16413584, 15974909, 16081279, 18370854, 15863007

Summary:
General Background

Curcuminoids are a class of diarylheptanoid secondary metabolites produced in turmeric ( Curcuma longa) and other related plant species. These yellow pigment compounds appear to offer numerous health benefits based on their anti-inflammatory, antioxidant, anti-tumor, and anti-amyloid properties [PMID 16413584, 15974909, 15863007, 18370854]. The rhizome of tumeric has been used both for medicine and as a source of spices for cooking, particularly in Asian societies [PMID 16081279]. The biosynthesis of three of the most prominent curcuminoids, curcumin, demethoxycurcumin, and bisdemethoxycurcumin is described in this pathway.

About This Pathway

Curcuminoid biosynthesis has been a topic of research for many years. Radiotracer studies have suggested several potential routes for curcuminoid synthesis [PMID 18603793] and complementary research on type III polyketide synthases in several species has provided further insights into potential curcuminoid biosynthetic mechanisms [PMID 11129580, 16496097]. In general, these studies suggested that two phenylpropanoid units derived from phenylalanine condense to form the curcumin scaffold. But, it remained unknown whether the hydroxy and methoxy groups were added before or after scaffold formation. A set of labeling experiments suggested that cinnamate (and likely cinnamoyl-CoA) was the primary source of a putative curcumin skeleton intermediate that lacks any functional modifications on either ring (referred to as bisdeshydroxybisdesmethoxycurcumin in [PMID 18603793]). But, the discovery and characterization of four enzymes involved in this pathway, DKS, and CURS1, 2, and 3, led to the proposal that 4-coumaryl-CoA and feruloyl-CoA are likely to be the starter CoA ester substrates used by these enzymes. In this proposed pathway, the hydroxy and methoxy groups are introduced as part of the starter substrates in the first and second condensation reactions to produce a modified diketide intermediate and the final curcuminoid products [PMID 19622354, 19258320]. It remains to be seen whether the pathway proposed by [PMID 18603793] that calls for later modifications on the curcuminoid skeleton is performed through the activity of any enzymes from Curcuma longa that have not yet been characterized. Although it is not depicted on this pathway, the diketide-CoA esters are predicted to form a β-keto acid intermediate prior to the addition of the second CoA ester [PMID 19258320].

Regulation of curcuminoid biosynthesis will require further study, but a few hints have emerged from the characterization of these enzymes. DCS, the first enzyme in the pathway, appears to be subject to allosteric regulation. Because both DCS and the downstream CURS enzymes use feruloyl-CoA as a substrate, it may be important to ensure that not all of this compound is consumed by DCS. In comparison to the CURS enzymes, the homotropic activation of DCS may cause a relatively greater decrease in activity in response to reduced levels of feruloyl-CoA and thus promote an adequate flow of both the diketide-CoA esters and feruloyl-CoA to the downstream enzymes [PMID 19258320]. In addition, differential control of the three CURS (polyketide synthases) may help to account for differences in the levels and distribution of curcuminoids found within different organs and cultivars of tumeric. Although these enzymes are similar in sequence, they fall into two groups, with CURS1 and CURS2 showing similarities in substrate preference and transcript expression patterns that differ from CURS3 [PMID 19622354, 19258320].

Based on the medicinal importance of these compounds and other structurally related compounds found in other plant species, research on curcuminoid biosynthesis is likely to continue.
